Desogestrel
Homo sapiens, Comparative Toxicogenomics Database, MeSH D017135

Desogestrel results in decreased activity of protein:
- AKR1C3 (PMID 21182831)
- CYP1A2 (PMID 18816299)
- PROC (PMID 11301170)

Desogestrel results in increased activity of protein:
- CPB2 (PMID 11301170)

Desogestrel results in increased expression of protein:
- LDLR (PMID 17900441)

Desogestrel affects the expression of protein:
- PROS1 (PMID 11442481)

Interactions in context:
- [cetrorelix co-treated with testosterone enanthate co-treated with Desogestrel] results in decreased expression of APOE mRNA (PMID 18160741)
- [cetrorelix co-treated with testosterone enanthate co-treated with Desogestrel] results in decreased expression of CCN5 mRNA (PMID 18160741)
- [Ethinyl Estradiol co-treated with Desogestrel] results in increased expression of CRP protein (PMID 17105841)
- Simvastatin inhibits the reaction [[Ethinyl Estradiol co-treated with Desogestrel] results in increased expression of CRP protein] (PMID 17105841)
- [cetrorelix co-treated with testosterone enanthate co-treated with Desogestrel] results in increased expression of CST9L mRNA (PMID 18160741)
- [cetrorelix co-treated with testosterone enanthate co-treated with Desogestrel] results in decreased expression of CYP11A1 mRNA (PMID 18160741)
- [cetrorelix co-treated with testosterone enanthate co-treated with Desogestrel] results in decreased expression of CYP17A1 mRNA (PMID 18160741)
- [cetrorelix co-treated with testosterone enanthate co-treated with Desogestrel] results in increased expression of DDR1 mRNA (PMID 18160741)
- [cetrorelix co-treated with testosterone enanthate co-treated with Desogestrel] results in decreased expression of DHCR24 mRNA (PMID 18160741)
- [cetrorelix co-treated with testosterone enanthate co-treated with Desogestrel] results in decreased expression of DPEP3 mRNA (PMID 18160741)
- [cetrorelix co-treated with testosterone enanthate co-treated with Desogestrel] results in decreased expression of HMGCS2 mRNA (PMID 18160741)
- [cetrorelix co-treated with testosterone enanthate co-treated with Desogestrel] results in decreased expression of INSL3 mRNA (PMID 18160741)
- [Desogestrel co-treated with Ethinyl Estradiol] results in increased expression of LDLR protein (PMID 17900441)
- [Ethinyl Estradiol co-treated with Desogestrel] results in decreased expression of LHB protein (PMID 17105841)
- Simvastatin promotes the reaction [[Ethinyl Estradiol co-treated with Desogestrel] results in decreased expression of LHB protein] (PMID 17105841)
- [cetrorelix co-treated with testosterone enanthate co-treated with Desogestrel] results in decreased expression of PAPSS2 mRNA (PMID 18160741)
- Desogestrel binds to and affects the activity of PGR protein (PMID 15697108)
- [cetrorelix co-treated with testosterone enanthate co-treated with Desogestrel] results in decreased expression of PGRMC1 mRNA (PMID 18160741)
- [cetrorelix co-treated with testosterone enanthate co-treated with Desogestrel] results in decreased expression of PROK1 mRNA (PMID 18160741)
- [cetrorelix co-treated with testosterone enanthate co-treated with Desogestrel] results in decreased expression of RHOB mRNA (PMID 18160741)
- [cetrorelix co-treated with testosterone enanthate co-treated with Desogestrel] results in decreased expression of SYCP1 mRNA (PMID 18160741)
- [cetrorelix co-treated with testosterone enanthate co-treated with Desogestrel] results in decreased expression of TAF4B mRNA (PMID 18160741)
- [cetrorelix co-treated with testosterone enanthate co-treated with Desogestrel] results in decreased expression of TEX19 mRNA (PMID 18160741)
- [Ethinyl Estradiol co-treated with Desogestrel] results in decreased expression of VCAM1 protein (PMID 17105841)
- Simvastatin promotes the reaction [[Ethinyl Estradiol co-treated with Desogestrel] results in decreased expression of VCAM1 protein] (PMID 17105841)

Effects on cell and tissue processes:
- [Ethinyl Estradiol co-treated with Desogestrel] affects regulation of blood pressure, in Cardiovascular System (PMID 2949757)
- [cetrorelix co-treated with testosterone enanthate co-treated with Desogestrel] results in decreased spermatogenesis, in Semen (PMID 18160741)
- [Desogestrel co-treated with testosterone enanthate] results in decreased spermatogenesis (PMID 11020511)
- [Desogestrel co-treated with Testosterone] results in decreased spermatogenesis, in Testis (PMID 15535423)
